Organism: Homo sapiens

Regulation collected from pathway and interaction resources:
CDKN2A (Tumor suppressor ARF) induces transcription of [this gene product] [TransmiR; PMID 21170085]
CDKN2A (Cyclin-dependent kinase inhibitor 2A) induces transcription of [this gene product] [TransmiR; PMID 21170085]
HNF4A (Hepatocyte nuclear factor 4-alpha) induces transcription of [this gene product] [TransmiR; PMID 23775631]
MEF2A (Myocyte-specific enhancer factor 2A) regulates transcription of [this gene product] [TransmiR; PMID 23154418]

Target: hsa-miR-410-5p
Identifier: MIMAT0026558